Text mining of the figure suggests these Homo sapiens genes: BAD, GRB2, TYRO3, AXL, GAS6, NCK2, STAT3

Caption: Gas6 and TAM receptor signalling. Gas6 binds to TAM and thereby exerts its biological effects, including the promotion of survival, proliferation and migration in several cancers. (a) Gas6/Axl interaction activates the PI3K/Akt pathway and promotes the survival of cancer cells. Activation of Akt leads to inactivation of Bad and an increase in the antiapoptotic protein Bcl-2 via an NF-κB-dependent mechanism. Gas6/Mer interacts with Grb2 and promotes survival through Ras, MEK1 and upregulation of ERK1/2. Gas6/Mer also activates P38 MAPK to promote survival, and Gas6 binding at the cell surface induces dimerization and autophosphorylation of Tyro3 at its intracellular domain, which provides docking sites for downstream signalling molecules. Then, the Akt survival pathway is activated, resulting in the nuclear translocation of NF-κB and the upregulation of NF-κB target genes, which have a role in survival. (b) Gas6/Axl promote proliferation through interacting with Grb2, STAT3 and MAPK/ERK. The Gas6/Grb2 interaction can induce cell proliferation by activating Ras/ERK signalling. (c) Gas6/Axl interacts with Nck2, and Nck2 connects Axl to a ternary complex consisting of the PINCH protein, ILK and parvin, which is associated with migration. Gas6/Axl also induces migration through upregulation of Slug by ERK, and Gas6/Mer activation induces upregulation of FAK through PLC, which promote cell migration. Akt, protein kinase B; Bcl-2, B-cell lymphoma 2; ERK, extracellular signal-regulated kinase; FAK, focal adhesion kinase; Gas6, growth arrest-specific gene 6; Grb2, growth factor receptor-bound protein 2; ILK, integrin-linked kinase; MEK1, mitogen-activated protein kinase kinase; MAPK, mitogen-activated protein kinase; Nck2, non-catalytic region of tyrosine kinase adaptor protein 2; NF-κB, nuclear factor kappa-light-chain-enhancer of activated B cells; PI3K, phosphatidylinositol 3-kinase; PINCH, particularly interesting new cysteine-histidine-rich protein; PLC, Phospholipase C; STAT, signal transducer and activator of transcription
Paper: Molecular insights of Gas6/TAM in cancer development and therapy. Guiling Wu, et al. Cell Death Dis. 2017 Mar;8(3):e2700. PMC5386520, F2
Pathway figure: Gas6 and TAM receptor signalling
